Reboxetine
organism not stated, Comparative Toxicogenomics Database, MeSH D000077593

Reboxetine results in decreased activity of protein:
- SLC6A2 (PMID 18259012)

Effects on cell and tissue processes:
- Reboxetine results in increased regulation of blood pressure, in Cardiovascular System (PMID 18785947)
